EC 2.6.1.42: branched-chain-amino-acid transaminase (BRENDA) (part 5 of 12)
Reaction: L-leucine + 2-oxoglutarate = 4-methyl-2-oxopentanoate + L-glutamate
Storage in Rattus norvegicus: -70°C, when stored in presence of dithiothreitol activity is stable for at least 4 weeks [Wallin 1990]; 4°C,stable for several weeks without addition of dithiothreitol [Hall 1993]
Cloning in Rattus norvegicus: RT/PCR of BCATm cDNA [Torres 2001]; expressed in transgenic Mus musculus expressing the brain-derived neurotrophic factor cDNA under the control of the alpha-calcium/calmodulin-dependent kinase II promoter [Castellano 2006]
Purification in Rattus norvegicus: mitochondrial and cytosolic isoenzymes [Hall 1993]; partially [Schadewaldt 1996]
Names used in Rattus norvegicus: branched chain amino acid: 2-oxoglutarate aminotransferase EC 2.6.1 (formerly) [Ichihara 1966]; BcaT [Korpela 1988, Torres 2001, Cooper 2002, Goto 2003, Castellano 2006]; BCATc [Hall 1993, Hutson 1998, Conway 2000, Garcia-Espinosa 2007]; BCATm [Hall 1993, Hutson 1998, Conway 2000, Torres 2001]; BCAA-AT [Schadewaldt 1996]; branched chain aminotransferase [Castellano 2006]; branched-chain aminotransferase [Garcia-Espinosa 2007]

Protein in Mycobacterium tuberculosis: studied in [Venos 2004, Castell 2010]; ilvE (P9WQ75) [Tremblay 2009, Amorim Franco 2017, Bezsudnova 2017, Amorim Franco 2016]
Reaction and mechanism in Mycobacterium tuberculosis: L-leucine + 2-oxoglutarate = 4-methyl-2-oxopentanoate + L-glutamate (reaction mechanism of aminotransferases via external aldimine, quinonoid intermediate, ketimine, and carbinolamine, overview) [Bezsudnova 2017]; L-leucine + 2-oxoglutarate = 4-methyl-2-oxopentanoate + L-glutamate (MtIlvE displays a ping-pong kinetic mechanism. The phosphate ester of the PLP cofactor, and the alpha-amino group from L-glutamate and the active site Lys204, play roles in acid-base catalysis and binding, respectively. An intrinsic primary kinetic isotope effect is identified for the alpha-C-H bond cleavage of L-glutamate. Large solvent kinetic isotope effect values for the ping and pong half-reactions are also identified) [Amorim Franco 2016]
Natural substrates and products in Mycobacterium tuberculosis: L-isoleucine + 2-oxoglutarate <=> 3-methyl-2-oxopentanoate + L-glutamate [Amorim Franco 2017, Amorim Franco 2016]; L-leucine + 2-oxoglutarate <=> 4-methyl-2-oxopentanoate + L-glutamate [Amorim Franco 2017, Amorim Franco 2016]; L-valine + 2-oxoglutarate <=> 3-methyl-2-oxobutanoate + L-glutamate [Amorim Franco 2017, Amorim Franco 2016]
Substrates and products in Mycobacterium tuberculosis: L-glutamate + 4-methylthio-2-oxo-butanoate -> 2-oxoglutarate + L-methionine [Venos 2004]; L-isoleucine + 2-oxoglutarate -> 3-methyl-2-oxopentanoate + L-glutamate [Venos 2004]; L-isoleucine + 4-methylthio-2-oxo-butanoate -> 3-methyl-2-oxopentanoate + L-methionine [Venos 2004]; L-leucine + 4-methylthio-2-oxo-butanoate -> 4-methyl-2-oxopentanoate + L-methionine [Venos 2004]; L-phenylalanine + 4-methylthio-2-oxo-butanoate -> phenylpyruvate + L-methionine [Venos 2004]; L-valine + 4-methylthio-2-oxo-butanoate -> 2-oxoisopentanoate + L-methionine [Venos 2004]; L-isoleucine + 2-oxoglutarate <=> 3-methyl-2-oxopentanoic acid + L-glutamate [Castell 2010]; L-leucine + 2-oxoglutarate <=> 4-methyl-2-oxopentanoic acid + L-glutamate [Castell 2010]; L-valine + 2-oxoglutarate <=> 3-methyl-2-oxobutanoic acid + L-glutamate [Castell 2010]; MtIlvE is an L-amino acid aminotransferase [Amorim Franco 2017]; 3-methyl-2-oxobutanoate + L-glutamate <=> L-valine + 2-oxoglutarate [Bezsudnova 2017]; 3-methyl-2-oxopentanoate + L-glutamate <=> L-isoleucine + 2-oxoglutarate (high activity) [Bezsudnova 2017]; 4-methyl-2-oxopentanoate + L-glutamate <=> L-leucine + 2-oxoglutarate [Bezsudnova 2017]; 4-methylsulfanyl-2-oxobutanoate + L-glutamate <=> L-methionine + 2-oxoglutarate [Bezsudnova 2017]; beta-phenylpyruvate + L-glutamate <=> L-phenylalanine + 2-oxoglutarate [Bezsudnova 2017]; L-isoleucine + 2-oxoglutarate <=> 3-methyl-2-oxopentanoate + L-glutamate (high activity) [Bezsudnova 2017]; L-leucine + 2-oxoglutarate <=> 4-methyl-2-oxopentanoate + L-glutamate [Bezsudnova 2017]; L-phenylalanine + 2-oxoglutarate <=> beta-phenylpyruvate + L-glutamate [Bezsudnova 2017]; L-valine + 2-oxoglutarate <=> 3-methyl-2-oxobutanoate + L-glutamate [Bezsudnova 2017]; the substrate preference of 2-oxoacids is 3-methyl-2-oxovalerate > 4-methyl-2-oxovalerate > 2-oxoisovalerate >> beta-phenylpyruvate > 4-methylthio-2-oxobutyrate, and for amino acids it is L-Ile = L-Leu = L-Val > L-Phe [Bezsudnova 2017]; L-glutamate + 2-oxoglutarate <=> 2-oxoglutarate + L-glutamate [Amorim Franco 2016]; L-phenylalanine + 2-oxoglutarate <=> phenylpyruvate + L-glutamate [Amorim Franco 2016]; a broad substrate specificity is displayed by MtIlvE. But the enzyme is extremely specific for L-glutamate as the amino donor in the direction of branched-chain amino acid synthesis, and L-aspartate has no activity with the enzyme. 2-Oxo-phenylpyruvate is a 20fold poorer substrate, as is 2-oxo-3-methylthiobutyrate, which exhibits a very high Km value but a very robust V value, equivalent to those of the best branched-chain 2-oxo acid substrates [Amorim Franco 2016]
Cofactors in Mycobacterium tuberculosis: pyridoxal 5'-phosphate [Tremblay 2009, Castell 2010]; pyridoxal 5'-phosphate (PLP, dependent on) [Amorim Franco 2017, Bezsudnova 2017, Amorim Franco 2016]
Inhibitors (-) in Mycobacterium tuberculosis: carboxymethoxylamine (mixed-type inhibition, acts also as growth inhibitor of organism) [Venos 2004]; O-(t-butyl)hydroxylamine (mixed-type inhibition, acts also as growth inhibitor of organism) [Venos 2004]; O-allylhydroxylamine (mixed-type inhibition, acts also as growth inhibitor of organism) [Venos 2004]; O-Benzylhydroxylamine (mixed-type inhibition, acts also as growth inhibitor of organism) [Venos 2004]; NH4+ [Castell 2010]; O-Benzylhydroxylamine [Castell 2010]; D-cycloserine (DCS, mechanism-based inhibition of the Mycobacterium tuberculosis branched-chain aminotransferase by D-cycloserine, mechanism and enzyme-bound three-dimensional structure with a role of residue C196, overview. Time and concentration-dependent inactivation. The structure of the covalent D-cycloserine-PMP adduct bound to MtIlvE reveals that the D-cycloserine ring is planar and aromatic) [Amorim Franco 2017]; L-Cycloserine (LCS, mechanism-based inhibition of the Mycobacterium tuberculosis branched-chain aminotransferase by L-cycloserine, mchanism overview, time and concentration-dependent inactivation) [Amorim Franco 2017]; L-cycloserine is a 10fold better inhibitor of Mycobacterium tuberculosis growth than D-cycloserine. Both the D-cycloserine and L-cycloserine-PMP complexes have the same mass, and are likely to be the same aromatized, isoxazole product, but the kinetics of formation of the MtIlvE D-cycloserine-PMP and MtIlvE L-cycloserine-PMP adducts are quite different. While the kinetics of the formation of the MtIlvE D-cycloserine-PMP complex can be fit to a single exponential, the formation of the MtIlvE L-cycloserine-PMP complex occurs in two steps. No inhibition of the enzyme by propargylglycine (an inhibitor of cystathionine gamma-synthase), by gabaculine (an inhibitor of GABA aminotransferase and ornithine decarboxylase) or by difluoromethylornithine (DFMO, the inhibitor of ornithine decarboxylase). Also gabapentin, a potent inhibitor of the cytosolic isozyme hBCATc, has no effect on the activity of MtIlvE [Amorim Franco 2017]
Ki in Mycobacterium tuberculosis: 0.0082 mM for O-Benzylhydroxylamine (competitive component of mixed-type inhibition, pH 7.4, 37°C) [Venos 2004]; 0.011 mM for O-(t-butyl)hydroxylamine (competitive component of mixed-type inhibition, pH 7.4, 37°C) [Venos 2004]; 0.01424 mM for carboxymethoxylamine (uncompetitive component of mixed-type inhibition, pH 7.4, 37°C) [Venos 2004]; 0.0209 mM for carboxymethoxylamine (competitive component of mixed-type inhibition, pH 7.4, 37°C) [Venos 2004]; 0.0216 mM for O-allylhydroxylamine (competitive component of mixed-type inhibition, pH 7.4, 37°C) [Venos 2004]; 0.0841 mM for O-Benzylhydroxylamine (uncompetitive component of mixed-type inhibition, pH 7.4, 37°C) [Venos 2004]; 0.0856 mM for O-(t-butyl)hydroxylamine (uncompetitive component of mixed-type inhibition, pH 7.4, 37°C) [Venos 2004]; 0.2 mM for O-allylhydroxylamine (or higher, uncompetitive component of mixed-type inhibition, pH 7.4, 37°C) [Venos 2004]; inhibition kinetics of L- and D-cyclserine, the inactivation follows pseudo-first-order kinetics, at least one molar equivalent of inhibitor binds to one molecule of enzyme for inactivation. Rapid inactivation by L-cycloserine with the second-order rate constant of inactivation kinact/KI_LCS of 7.32 M/s being greater than kinact/KI_DCS of 0.12 M/s [Amorim Franco 2017]
IC50 in Mycobacterium tuberculosis: 0.01 mM for NH4+ (pH 7.5, 37°C) [Castell 2010]; 0.065 mM for O-Benzylhydroxylamine (pH 7.5, 37°C) [Castell 2010]; 0.088 mM for L-Cycloserine (pH 8.0, 25°C, recombinant enzyme) [Amorim Franco 2017]
KM in Mycobacterium tuberculosis: 1.77 mM for L-valine (cosubstrate 4-methylthio-2-oxo-butanoate, pH 7.4, 37°C) [Venos 2004]; 2.5 mM for L-leucine (cosubstrate 4-methylthio-2-oxo-butanoate, pH 7.4, 37°C) [Venos 2004]; 2.85 mM for L-isoleucine (cosubstrate 4-methylthio-2-oxo-butanoate, pH 7.4, 37°C) [Venos 2004]; 4.2 mM for 4-methylthio-2-oxo-butanoate (cosubstrate leucine, pH 7.4, 37°C) [Venos 2004]; 5.79 mM for L-valine (cosubstrate 2-oxoglutarate, pH 7.4, 37°C) [Venos 2004]; 6.02 mM for L-leucine (cosubstrate 2-oxoglutarate, pH 7.4, 37°C) [Venos 2004]; 6.16 mM for L-isoleucine (cosubstrate 2-oxoglutarate, pH 7.4, 37°C) [Venos 2004]; 6.95 mM for 2-oxoglutarate (cosubstrate L-leucine, pH 7.4, 37°C) [Venos 2004]; 7.44 mM for L-phenylalanine (cosubstrate 4-methylthio-2-oxo-butanoate, pH 7.4, 37°C) [Venos 2004]; 9.53 mM for L-glutamate (cosubstrate 4-methylthio-2-oxo-butanoate, pH 7.4, 37°C) [Venos 2004]; 1.3 mM for L-glutamate (pH 7.4, 37°C) [Bezsudnova 2017]; 6.02 mM for L-leucine (pH 7.4, 37°C) [Bezsudnova 2017]; 6.95 mM for 2-oxoglutarate (pH 7.4, 37°C) [Bezsudnova 2017]; MtIlvE displays a ping-pong kinetic mechanism. Analysis of steady-state and pre-steady-state kinetic isotope effects. Michaelis-Menten kinetics [Amorim Franco 2016]
Specific activity in Mycobacterium tuberculosis: 2.17 µmol/min/mg (substrate L-phenylalanine, cosubstrate 4-methylthio-2-oxo-butanoate, pH 7.4, 37°C) [Venos 2004]; 2.58 µmol/min/mg (substrate L-valine, cosubstrate 4-methylthio-2-oxo-butanoate, pH 7.4, 37°C) [Venos 2004]; 3.65 µmol/min/mg (substrate L-leucine, cosubstrate 4-methylthio-2-oxo-butanoate, pH 7.4, 37°C) [Venos 2004]; 4.22 µmol/min/mg (substrate 4-methylthio-2-oxo-butanoate, cosubstrate leucine, pH 7.4, 37°C) [Venos 2004]; 4.28 µmol/min/mg (substrate L-isoleucine, cosubstrate 4-methylthio-2-oxo-butanoate, pH 7.4, 37°C) [Venos 2004]; 5.7 µmol/min/mg (substrate L-glutamate, cosubstrate 4-methylthio-2-oxo-butanoate, pH 7.4, 37°C) [Venos 2004]; 11.82 µmol/min/mg (substrate L-valine, cosubstrate 2-oxoglutarate, pH 7.4, 37°C) [Venos 2004]; 12.8 µmol/min/mg (substrate 2-oxoglutarate, cosubstrate L-leucine, pH 7.4, 37°C) [Venos 2004]; 13.44 µmol/min/mg (substrate L-leucine, cosubstrate 2-oxoglutarate, pH 7.4, 37°C) [Venos 2004]; 14.35 µmol/min/mg (substrate L-isoleucine, cosubstrate 2-oxoglutarate, pH 7.4, 37°C) [Venos 2004]; 12.8 µmol/min/mg (pH 7.4, 37°C, substrate L-leucine) [Bezsudnova 2017]
Function in Mycobacterium tuberculosis: physiological function (the branched-chain aminotransferase is a pyridoxal 5'-phosphate (PLP)-dependent enzyme responsible for the final step in the biosynthesis of all three branched-chain amino acids, L-leucine, L-isoleucine, and L-valine, in bacteria) [Amorim Franco 2017]; evolution (branched-chain amino acid aminotransferases (BCATs) differ from other (S)-selective transaminases (TAs) in 3D-structure and organization of the PLP-binding domain. Unlike other (S)-selective TAs, BCATs belong to the PLP fold type IV and are characterized by the proton transfer on the re-face of PLP, in contrast to the si-specificity of proton transfer in fold type I (S)-selective TAs. Moreover, BCATs are the only (S)-selective enzymes within fold type IV TAs. Dual substrate recognition in BCATs is implemented via the lock and key mechanism without side-chain rearrangements of the active site residues. Another feature of the active site organization in BCATs is the binding of the substrate alpha-COOH group on the P-side of the active site near the PLP phosphate group. Close localization of two charged groups seems to increase the effectiveness of external aldimine formation in BCAT catalysis) [Bezsudnova 2017]; metabolism (BCAT are the key enzymes of BCAA metabolism in all organisms) [Bezsudnova 2017]; structure-function analysis and substrate specificity, comparisons, overview [Bezsudnova 2017]; physiological function (branched-chain amino acid aminotransferases (BCATs) catalyze reversible stereoselective transamination of branched-chain amino acids (BCAAs) L-leucine, L-isoleucine, and L-valine. The catalysis proceeds through the ping-pong mechanism with the assistance of the cofactor pyridoxal 5'-phosphate (PLP)) [Bezsudnova 2017]; metabolism (the biosynthetic pathway of the branched-chain amino acids is essential for Mycobacterium tuberculosis growth and survival. The pyridoxal 5'-phosphate (PLP)-dependent branched-chain aminotransferase, IlvE. This enzyme is responsible for the final step of the synthesis of the branched-chain amino acids isoleucine, leucine, and valine. Enzyme MtIlvE is involved in the last step of the methionine salvage pathway, where it catalyzes the transfer of an amino group from any of the BCAAs to 2-oxo-3-methylthiobutyrate) [Amorim Franco 2016]
Subunits in Mycobacterium tuberculosis: homodimer (2 * 39700, calculated from amino acid sequence) [Tremblay 2009]; homodimer (2 * 40000, the biologically active form of IlvE is a homodimer, SDS-PAGE) [Tremblay 2009]; homodimer [Castell 2010, Amorim Franco 2017]; homodimer (2 * 34000, SDS-PAGE) [Bezsudnova 2017]; homodimer (2 * 40000, SDS-PAGE) [Amorim Franco 2016]; the three-dimensional structure reveals that each monomer is tethered by a substrate specificity loop to its partner molecule [Amorim Franco 2016]
Molecular weight in Mycobacterium tuberculosis: 39700 Da (2 * 39700, calculated from amino acid sequence) [Tremblay 2009]; 40000 Da (2 * 40000, the biologically active form of IlvE is a homodimer, SDS-PAGE) [Tremblay 2009]; 80000 Da (gel filtration) [Tremblay 2009]
pH optimum in Mycobacterium tuberculosis: 8 (assay at) [Amorim Franco 2017, Amorim Franco 2016]; 7.4 (assay at) [Bezsudnova 2017]
Temperature optimum in Mycobacterium tuberculosis: 25 °C (assay at) [Amorim Franco 2017, Amorim Franco 2016]; 37 °C (assay at) [Bezsudnova 2017]
Crystal structure in Mycobacterium tuberculosis: hanging drop vapor diffusion method, using 1% (w/v) tryptone, 50 mM HEPES pH 7.0, and 12% (w/v) polyethylene glycol 3350 [Tremblay 2009]; purified recombinant enzyme MtIlvE bound by inhibitor D-cycloserine and pyridoxamine (PMP), X-ray diffraction structure determination and analysis at 1.7 A resolution [Amorim Franco 2017]
Cloning in Mycobacterium tuberculosis: expressed in Escherichia coli Rosetta 2 cells [Tremblay 2009]; His-tagged protein expressed in Escherichia coli BL21AI [Castell 2010]
Purification in Mycobacterium tuberculosis: Ni2+ affinity column chromatography and S75 gel filtration [Tremblay 2009]; immobilized metal ion affinity chromatography (Ni2+), gel filtration [Castell 2010]
Names used in Mycobacterium tuberculosis: BcaT [Tremblay 2009, Amorim Franco 2017, Bezsudnova 2017, Amorim Franco 2016]; branched-chain amino-acid transaminase [Tremblay 2009]; IlvE [Tremblay 2009, Amorim Franco 2017, Bezsudnova 2017, Amorim Franco 2016]; branched-chain aminotransferase [Castell 2010, Amorim Franco 2017]; MtIlvE [Amorim Franco 2017, Amorim Franco 2016]; Rv2210c (locus name) [Amorim Franco 2017]; branched-chain amino acid aminotransferase [Bezsudnova 2017, Amorim Franco 2016]; Rv2210c [Amorim Franco 2016]

Protein in Sus scrofa: pig, hog [Ichihara 1966, Taylor 1966a, Taylor 1966b, Aki 1968, Aki 1969, Cooper 1985, Korpela 1985, Korpela 1988]
Natural substrates and products in Sus scrofa: L-isoleucine + 2-oxoglutarate <=> 3-methyl-2-oxopentanoate + L-glutamate [Ichihara 1966, Taylor 1966b, Aki 1968, Aki 1969, Cooper 1985]; L-leucine + 2-oxoglutarate <=> 4-methyl-2-oxopentanoate + L-glutamate [Ichihara 1966, Taylor 1966b, Aki 1968, Aki 1969]; L-valine + 2-oxoglutarate <=> 3-methyl-2-oxobutanoate + L-glutamate [Ichihara 1966, Taylor 1966b, Aki 1968, Aki 1969]; L-leucine + 2-oxoglutarate -> 4-methyl-2-oxopentanoate + L-glutamate [Cooper 1985]
Substrates and products in Sus scrofa: L-norleucine + 2-oxoglutarate <=> 2-oxohexanoate + L-glutamate [Ichihara 1966, Taylor 1966b]; L-norvaline + 2-oxoglutarate <=> 2-oxopentanoate + L-glutamate (heart enzyme) [Ichihara 1966]; L-isoleucine is the best substrate for the heart enzyme, L-alanine, aspartic, alpha-amino-butyric acid and gamma-aminobutyric acid, epsilon-aminocaproic acid, L-ornithine, L-methionine and L-phenylalanine are no substrates, pyruvate is not a good acceptor [Ichihara 1966]; DL-2-aminoadipate + 2-oxoglutarate <=> 3-oxohexanedioic acid + L-glutamate (heart enzyme) [Taylor 1966b]; DL-2-aminopimelate + 2-oxoglutarate <=> 2-oxoheptanedioate + L-glutamate (heart enzyme) [Taylor 1966b]; DL-allo-isoleucine + 2-oxoglutarate <=> 3-methyl-2-oxopentanoate + L-glutamate (heart enzyme) [Taylor 1966b, Cooper 1985]; L-2-aminobutyrate + 2-oxoglutarate <=> 2-oxobutanoate + L-glutamate (heart enzyme) [Taylor 1966b]; L-methionine + 2-oxoglutarate <=> 4-methylsulfanyl-2-oxobutanoate + L-glutamate [Taylor 1966b, Cooper 1985]; L-norvaline + 2-oxoglutarate <=> 2-oxopentanoate + L-glutamate [Taylor 1966b]; activity less than 3% with glycine, L-alanine, L-lysine, L-phenylalanine, L-tryptophan, D-alloisoleucine, D-valine, D-leucine, L-threonine, L-histidine, L-arginine, L-cysteine, DL-homocyteine, beta-aminoisobutyrate, gamma-aminobutyrate, alpha-aminoisobutyrate, DL-alpha-aminocaprylate, L-serine, DL-homoserine, DL-beta-aminobutyrate, DL-N-hydroxyleucine, DL-N-hydroxyvaline, L-aspartate, L-tyrosine, L-kynurenine, L-ornithine, DL-proline, L-glutamine, L-peniclliamine, DL-methionine sulfone, DL-methionine sulfoxide and DL-beta-hydroxy-leucine [Taylor 1966b]; S-methyl-L-cysteine + 2-oxoglutarate <=> 3-(methylthio)-2-oxopropanoic acid + L-glutamate (heart enzyme) [Taylor 1966b]; L-isoleucine + oxaloacetate <=> 3-methyl-2-oxopentanoate + L-aspartate (brain enzyme) [Aki 1969]; L-norleucine + 2-oxoglutarate <=> 2-oxohexanoate + L-glutamate (brain enzyme) [Aki 1969]; L-norvaline + 2-oxoglutarate <=> 2-oxopentanoate + L-glutamate (brain enzyme) [Aki 1969]; L-leucine + 2-oxoglutarate <=> 4-methyl-2-oxopentanoate + L-glutamate [Cooper 1985]; L-valine + 2-oxoglutarate <=> 3-methyl-2-oxobutanoate + L-glutamate [Cooper 1985]; B6-vitamin-dependent enzyme [Korpela 1985]
Cofactors in Sus scrofa: pyridoxal 5'-phosphate (Km 0.067 mM) [Ichihara 1966]; pyridoxal 5'-phosphate [Taylor 1966b, Aki 1969, Korpela 1988]; pyridoxal 5'-phosphate (Km 0.0065 mM) [Aki 1968]
Activators (+) in Sus scrofa: 2-mercaptoethanol [Taylor 1966a, Taylor 1966b, Aki 1968, Aki 1969, Korpela 1985]
Inhibitors (-) in Sus scrofa: isoleucine (competitive inhibition of enzyme activity with leucine) [Ichihara 1966]; p-chloromercuribenzoate (0.1 mM, complete inhibition) [Ichihara 1966]; valine (competitive inhibition of enzyme activity with leucine) [Ichihara 1966]; cupric acetate [Taylor 1966a]; HgCl2 [Taylor 1966a]; Lead acetate [Taylor 1966a]; less than 10% inhibition with iodoacetamide, iodoacetate, sodium arsenite, oxidized glutathione, potassium ferricyanide, stannous chloride, ceric sulfate, aluminium chloride, cobalt chloride, ferric chloride, manganese chloride, magnesium chloride, calcium chloride or ferrous ammonium sulfate [Taylor 1966a]; N-ethylmaleimide [Taylor 1966a]; p-chloromercuribenzoate [Taylor 1966a]; silver acetate [Taylor 1966a]; Sodium mersalyl [Taylor 1966a]; Zinc acetate [Taylor 1966a]; hydroxylamine [Taylor 1966b]; phenylhydrazine [Taylor 1966b]; potassium cyanide [Taylor 1966b]; Thiosemicarbazide [Taylor 1966b]
KM in Sus scrofa: 0.63 mM for 2-oxoglutarate (pH 8.6, 25°C, heart enzyme) [Ichihara 1966]; 3.8 mM for L-leucine (pH 8.6, 25°C) [Ichihara 1966]; 3.8 mM for L-isoleucine (pH 8.6, 25°C) [Ichihara 1966]; 11 mM for L-valine (pH 8.6, 25°C) [Ichihara 1966]; 0.56 mM for L-leucine (pH 8.2, 37°C, brain enzyme) [Aki 1969]; 0.57 mM for 2-oxoglutarate (pH 8.2, 37°C, brain enzyme) [Aki 1969]; 0.67 mM for L-isoleucine (pH 8.2, 37°C, brain enzyme) [Aki 1969]; 1.4 mM for L-valine (pH8.2, 37°C, brain enzyme) [Aki 1969]
Specific activity in Sus scrofa: 1.82 µmol/min/mg (heart muscle enzyme, substrate L-leucine) [Ichihara 1966]; 25.3 µmol/min/mg (in presence of 2-mercaptoethanol) [Taylor 1966a]; 50-53 µmol/min/mg [Taylor 1966b]; 0.7273 µmol/min/mg (brain enzyme, substrate L-leucine) [Aki 1969]; specific activity 4660 units, 1 unit is defined as the change of absorbance units at 348 nm and 37° within 30 min [Korpela 1985]; 45.2 µmol/min/mg [Korpela 1988]
Localisation in Sus scrofa: cytoplasm [Ichihara 1966, Aki 1968, Aki 1969, Cooper 1985]; mitochondrion [Ichihara 1966, Aki 1968, Aki 1969, Korpela 1988]; cytosol [Korpela 1988]
Source tissue in Sus scrofa: heart (heart muscle) [Ichihara 1966, Taylor 1966b]; kidney [Ichihara 1966, Aki 1969]; liver (only slight activity) [Ichihara 1966, Korpela 1988]; skeletal muscle [Ichihara 1966, Cooper 1985, Korpela 1988]; heart [Taylor 1966a, Aki 1969, Cooper 1985, Korpela 1985, Korpela 1988]; liver [Aki 1968, Cooper 1985]; brain [Aki 1969, Cooper 1985]; pancreas [Korpela 1988]; stomach [Korpela 1988]
Subunits in Sus scrofa: monomer [Aki 1969]; dimer [Korpela 1985, Korpela 1988]
Molecular weight in Sus scrofa: 75000 Da (sedimentation equilibrium) [Taylor 1966b]; 39000 Da (calculated from S20) [Aki 1969]; 75000 Da (gel filtration) [Korpela 1985, Korpela 1988]
pH optimum in Sus scrofa: 8.6 [Ichihara 1966]; 8.3-8.5 [Taylor 1966b]; 8 (brain enzyme) [Aki 1969]; 8.7 (heart enzyme) [Aki 1969]; 8-8.7 [Korpela 1988]
pH range in Sus scrofa: 6-10 [Taylor 1966b]
Temperature range in Sus scrofa: 30-60 °C [Ichihara 1966]
pH stability in Sus scrofa: 8 (hog heart enzyme is rather unstable at pH 8.0) [Ichihara 1966]; 6-7 (most stable in this range) [Taylor 1966b]
Thermal stability in Sus scrofa: 30-60 °C (enzyme is inactivated by heat) [Ichihara 1966]
Stability in Sus scrofa: pyridoxal 5'-phosphate and mercaptoethanol stabilizes the heart enzyme, addition of 2-oxoglutarate does not increase its stability [Ichihara 1966]; caproate protects the enzyme [Korpela 1985]
Storage in Sus scrofa: 5°C, remarkably stable in crude extract when stored in 0.05 M sodium caproate, 0.5 mM EDTA, pH 6.1, no loss of activity after 1 month [Taylor 1966a]; 5°C, stored in 0.05 M sodium diphosphate, 0.1 M 2-mercaptoethanol, pH 8.5, loses about 50% activity over a period of several days [Taylor 1966a]; -10°C, concentrated solution frozen for 1month retains 90% of her original activity [Taylor 1966b]; 5°C, pH 7.0, purified enzyme loses activity, about 20% in 1 week [Taylor 1966b]; 2°C, preparation concentrated by ultracentrifugation, enzyme retains 75% of its activity for 4 months [Korpela 1985, Korpela 1988]
Purification in Sus scrofa: hog heart, partial [Ichihara 1966]
Names used in Sus scrofa: branched chain amino acid: 2-oxoglutarate aminotransferase EC 2.6.1 (formerly) [Ichihara 1966]; leucine aminotransferase [Taylor 1966a]; EC 2.6.1.6 (related) [Taylor 1966b, Aki 1969]; leucine transaminase [Taylor 1966b]; BcaT [Korpela 1988]

Protein in Pseudomonas sp.: studied in [Koide 1977, Zheng 2019, Bezsudnova 2017]
Reaction and mechanism in Pseudomonas sp.: L-leucine + 2-oxoglutarate = 4-methyl-2-oxopentanoate + L-glutamate (reaction mechanism of aminotransferases via external aldimine, quinonoid intermediate, ketimine, and carbinolamine, overview) [Bezsudnova 2017]
Natural substrates and products in Pseudomonas sp.: L-leucine + 2-oxoglutarate <=> 4-methyl-2-oxopentanoate + L-glutamate [Koide 1977, Zheng 2019]; L-valine + 2-oxoglutarate <=> 3-methyl-2-oxobutanoate + L-glutamate [Koide 1977, Zheng 2019]; L-isoleucine + 2-oxoglutarate <=> 3-methyl-2-oxopentanoate + L-glutamate [Zheng 2019]
Substrates and products in Pseudomonas sp.: L-2-aminobutyrate + 2-oxo-isopentanoate <=> 2-oxobutanoate + L-valine [Koide 1977]; L-2-aminobutyrate + 2-oxoglutarate <=> 2-oxobutanoate + L-glutamate [Koide 1977]; L-2-aminobutyrate + pyruvate <=> 2-oxobutanoate + L-alanine [Koide 1977]; L-alanine + 2-oxoglutarate <=> 2-oxopropanoate + L-glutamate [Koide 1977]; L-arginine + 2-oxoglutarate <=> 2-oxo-5-guanidinopentanoate + L-glutamate [Koide 1977, Bezsudnova 2017]; L-aspartate + 2-oxoglutarate <=> oxaloacetate + L-glutamate [Koide 1977, Bezsudnova 2017]; L-glutamate + 2-oxo-isohexanoate <=> 2-oxoglutarate + L-leucine [Koide 1977]; L-glutamate + 2-oxo-isopentanoate <=> 2-oxoglutarate + L-valine [Koide 1977]; L-glutamate + 2-oxobutyrate <=> 2-oxoglutarate + 2-aminobutyrate [Koide 1977]; L-glutamate + 2-oxoglutarate <=> 2-oxoglutarate + L-glutamate [Koide 1977]; L-glutamate + pyruvate <=> 2-oxoglutarate + L-alanine [Koide 1977]; L-histidine + 2-oxoglutarate <=> 2-oxo-3-imidazolpropanoate + L-glutamate [Koide 1977, Bezsudnova 2017]; L-isoleucine + 2-oxo-isopentanoate <=> 2-oxoisohexanoate + L-valine [Koide 1977]; L-isoleucine + 2-oxobutyrate <=> 2-oxoisohexanoate + 2-aminobutyrate [Koide 1977]; L-isoleucine + 2-oxoglutarate <=> 3-methyl-2-oxopentanoate + L-glutamate (lower reactivity than other origins) [Koide 1977]; L-isoleucine + 2-oxoisohexanoate <=> 3-methyl-2-oxopentanoate + L-leucine [Koide 1977]; L-isoleucine + pyruvate <=> 2-oxoisohexanoate + L-alanine [Koide 1977]; L-leucine + 2-oxo-butyrate <=> 2-oxoisohexanoate + 2-aminobutyrate [Koide 1977]; L-leucine + 2-oxoisohexanoate <=> 2-oxoisohexanoate + L-leucine [Koide 1977]; L-leucine + pyruvate <=> 2-oxoisohexanoate + L-alanine [Koide 1977]; L-lysine + 2-oxoglutarate <=> 2-oxo-6-aminohexanoate + L-glutamate [Koide 1977, Bezsudnova 2017]; L-methionine + 2-oxo-isohexanoate <=> 4-methylsulfanyl-2-oxobutanoate + L-leucine [Koide 1977]; L-methionine + 2-oxobutyrate <=> 4-methylsulfanyl-2-oxobutanoate + 2-aminobutyrate [Koide 1977]; L-methionine + 2-oxoglutarate <=> 4-methylsulfanyl-2-oxobutanoate + L-glutamate (higher reactivity than other origins) [Koide 1977]; L-methionine + pyruvate <=> 4-methylsulfanyl-2-oxobutanoate + L-alanine [Koide 1977]; L-phenylalanine + 2-oxoglutarate <=> phenylpyruvate + L-glutamate [Koide 1977, Zheng 2019, Bezsudnova 2017]; L-serine + 2-oxoglutarate <=> 3-hydroxy-2-oxopropanoate + L-glutamate [Koide 1977, Bezsudnova 2017]; L-threonine + 2-oxoglutarate <=> 2-oxo-3-hydroxybutyrate + L-glutamate [Koide 1977, Bezsudnova 2017]
Substrates and products in Pseudomonas sp.: L-tryptophan + 2-oxoglutarate <=> 2-oxo-3-indolylpropanoate + L-glutamate [Koide 1977, Bezsudnova 2017]; L-valine + 2-oxo-isohexanoate <=> 2-oxoisopentanoate + L-leucine [Koide 1977]; L-valine + 2-oxobutyrate <=> 2-oxoisopentanoate + 2-aminobutanoate [Koide 1977]; L-valine + pyruvate <=> 2-oxoisopentanoate + L-alanine [Koide 1977]; L-glutamine is no substrate [Koide 1977]; L-alanine + 2-oxoglutarate <=> pyruvate + L-glutamate [Zheng 2019, Bezsudnova 2017]; L-allo-isoleucine + 2-oxoglutarate <=> ? + L-glutamate [Zheng 2019]; L-norvaline + 2-oxoglutarate <=> ? + L-glutamate [Zheng 2019]; L-phenylglycine + 2-oxoglutarate <=> ? + L-glutamate [Zheng 2019]; L-tert-leucine + 2-oxoglutarate <=> ? + L-glutamate [Zheng 2019]; evaluation of substrate specificity of PsBCAT. The enzyme is able to catalyze transamination of 19 amino acids, and all 2-oxo acids are capable of serving as amino acceptors. With 2-oxoglutarate as amino acceptor, PsBCAT exhibits maximum activity toward L-allo-isoleucine followed by L-phenylglycine, L-leucine, L-norvaline, L-valine, and L-isoleucine. Despite the considerably lower activity, PsBCAT also shows activities toward L-phenylalanine, L-alanine, and L-tert-leucine, but it is inert to L-tryptophan, L-tyrosine, Lthreonine, L-histidine, and L-lysine. PsBCAT has a broader substrate specificity and prefers to catalyze the transamination of bulked aliphatic amino acids. PsBCAT exhibits no activity with amines in propylamine, aniline, and phenylethylamine, which indicates the carboxyl group is essential for binding in the active site, docking study and analysis of ligand binding structures [Zheng 2019]; 2-aminobutyrate + L-glutamate <=> 2-oxobutyrate + 2-oxoglutarate [Bezsudnova 2017]; 2-oxobutyrate + 2-oxoglutarate <=> 2-aminobutyrate + L-glutamate [Bezsudnova 2017]; 3-methyl-2-oxobutanoate + L-glutamate <=> L-valine + 2-oxoglutarate [Bezsudnova 2017]; 4-methyl-2-oxopentanoate + L-glutamate <=> L-leucine + 2-oxoglutarate [Bezsudnova 2017]; L-isoleucine + 2-oxoglutarate <=> 3-methyl-2-oxopentanoate + L-glutamate [Bezsudnova 2017]; L-leucine + 2-oxoglutarate <=> 4-methyl-2-oxopentanoate + L-glutamate (highly preferred substrates) [Bezsudnova 2017]; L-methionine + 2-oxoglutarate <=> 4-methylsulfanyl-2-oxobutanoate + L-glutamate [Bezsudnova 2017]; L-valine + 2-oxoglutarate <=> 3-methyl-2-oxobutanoate + L-glutamate [Bezsudnova 2017]; the substrate preference of 2-oxoacids is 2-oxoglutarate > 3-methyl-2-oxobutanoate > 2-oxobutyrate > pyruvate, and for amino acids it is L-Leu >> L-Met > L-Val > L-2-aminobutyrate > L-Thr > L-Phe = L-Ile » L-Ala > L-Arg > L-Trp > L-Asp > L-Ser > L-His > L-Lys [Bezsudnova 2017]
Substrates and products in Pseudomonas sp.: pyruvate + L-glutamate <=> L-alanine + 2-oxoglutarate [Bezsudnova 2017]
Cofactors in Pseudomonas sp.: pyridoxal 5'-phosphate (PLP, dependent on, activates, Km is 0.0034 mM, no inhibition at higher concentrations) [Zheng 2019]; pyridoxal 5'-phosphate (PLP, dependent on) [Bezsudnova 2017]
Activators (+) in Pseudomonas sp.: 2-mercaptoethanol [Koide 1977]
Inhibitors (-) in Pseudomonas sp.: 2-oxoisocaproate [Koide 1977]; Isocaproic acid (competitive inhibitor) [Koide 1977]
Ki in Pseudomonas sp.: 3.8 mM for alpha-Ketoisocaproate (pH 8.0, 30°C) [Koide 1977]; 6 mM for Isocaproic acid (unactivated enzyme) [Koide 1977]; 14 mM for Isocaproic acid (activated enzyme) [Koide 1977]
KM in Pseudomonas sp.: 0.3 mM for 2-oxoglutarate (pH 8.0, 30°C) [Koide 1977, Bezsudnova 2017]; 0.3 mM for L-leucine (pH 8.0, 30°C) [Koide 1977, Bezsudnova 2017]; 1.1 mM for 2-Oxoisohexanoate (pH 8.0, 30°C) [Koide 1977]; 1.2 mM for L-leucine (pH 8.0, 30°C, activated with beta-mercaptoethanol) [Koide 1977]; 3.2 mM for L-glutamate (pH 8.0, 30°C) [Koide 1977]; steady-state kinetic analysis, recombinant enzyme [Zheng 2019]; 3.2 mM for L-glutamate (pH 8.0, 37°C) [Bezsudnova 2017]
Specific activity in Pseudomonas sp.: 2.5 µmol/min/mg [Koide 1977]; 2.5 µmol/min/mg (pH 8.0, 30°C, substrate L-leucine) [Bezsudnova 2017]
Function in Pseudomonas sp.: structure-function analysis of pyridoxal 5'-phosphate (PLP)-bound enzyme and structure comparisons, overview. L-Glutamate and L-tert-leucine are docked into the active site of PsBCAT [Zheng 2019]; evolution (branched-chain amino acid aminotransferases (BCATs) differ from other (S)-selective transaminases (TAs) in 3D-structure and organization of the PLP-binding domain. Unlike other (S)-selective TAs, BCATs belong to the PLP fold type IV and are characterized by the proton transfer on the re-face of PLP, in contrast to the si-specificity of proton transfer in fold type I (S)-selective TAs. Moreover, BCATs are the only (S)-selective enzymes within fold type IV TAs. Dual substrate recognition in BCATs is implemented via the lock and key mechanism without side-chain rearrangements of the active site residues. Another feature of the active site organization in BCATs is the binding of the substrate alpha-COOH group on the P-side of the active site near the PLP phosphate group. Close localization of two charged groups seems to increase the effectiveness of external aldimine formation in BCAT catalysis) [Bezsudnova 2017]; metabolism (BCAT are the key enzymes of BCAA metabolism in all organisms) [Bezsudnova 2017]; structure-function analysis and substrate specificity, comparisons, overview [Bezsudnova 2017]; physiological function (branched-chain amino acid aminotransferases (BCATs) catalyze reversible stereoselective transamination of branched-chain amino acids (BCAAs) L-leucine, L-isoleucine, and L-valine. The catalysis proceeds through the ping-pong mechanism with the assistance of the cofactor pyridoxal 5'-phosphate (PLP)) [Bezsudnova 2017]
pH optimum in Pseudomonas sp.: 8.5 (recombinant enzyme) [Zheng 2019]; 8 (assay at) [Bezsudnova 2017]

References:
[Ichihara 1966] Ichihara, A.; Koyama, E. Transaminase of branched chain amino acids. I. Branched chain amino acids-alpha-ketoglutarate transaminase (1966), J. Biochem., 59, 160-169.
[Taylor 1966a] Taylor, R.T.; Jenkins, W.T. Leucine aminotransferase. 3. Activation by beta-mercaptoethanol (1966), J. Biol. Chem., 241, 4406-4410.
[Taylor 1966b] Taylor, R.T.; Jenkins, W.T. Leucine aminotransferase. II. Purification and characterization (1966), J. Biol. Chem., 241, 4396-4405.
[Aki 1968] Aki, K.; Ogawa, K.; Ichihara, A. Transaminases of branched chain amino acids. IV. Purification and properties of two enzymes from rat liver (1968), Biochim. Biophys. Acta, 159, 276-284.
[Aki 1969] Aki, K.; Yokojima, A.; Ichihara, A. Transaminase of branched chain amino acids. VI. Purification and properties of the hog brain enzyme (1969), J. Biochem., 65, 539-544.
[Koide 1977] Koide, Y.; Honma, M.; Shimomura, T. Branched chain amino acid aminotransferase of Pseudomonas sp. (1977), Agric. Biol. Chem., 41, 1171-1177.
[Cooper 1985] Cooper, A.J.L. Glutamate-branched-chain amino acid transaminase (1985), Methods Enzymol., 113, 71-73.
[Korpela 1985] Korpela, T.K.; Saarinen, R. Affinity chromatography of B6-vitamin-dependent enzymes: purification of pig-heart branched-chain amino acid transaminase (1985), J. Chromatogr., 318, 333-341.
[Korpela 1988] Korpela, T.K. Purification of branched-chain-amino-acid aminotransferase from pig heart (1988), Methods Enzymol., 166, 269-274.
[Wallin 1990] Wallin, R.; Hall, T.R.; Hutson, S.M. Purification of branched chain aminotransferase from rat heart mitochondria (1990), J. Biol. Chem., 265, 6019-6024.
[Hall 1993] Hall, T.R.; Wallin, R.; Reinhart, G.D.; Hutson, S.M. Branched chain aminotransferase isoenzymes. Purification and characterization of the rat brain isoenzyme (1993), J. Biol. Chem., 268, 3092-3098.
[Schadewaldt 1996] Schadewaldt, P.; Adelmeyer, F. Coupled enzymatic assay for estimation of branched-chain L-amino acid aminotransferase activity with 2-Oxo acid substrates (1996), Anal. Biochem., 238, 65-71.
[Hutson 1998] Hutson, S.M.; Berkich, D.; Drown, P.; Xu, B.; Aschner, M.; LaNoue, K.F. Role of branched-chain aminotransferase isoenzymes and gabapentin in neurotransmitter metabolism (1998), J. Neurochem., 71, 863-874.
[Conway 2000] Conway, M.E.; Hutson, S.M. Mammalian branched-chain aminotransferases (2000), Methods Enzymol., 324, 355-365.
[Torres 2001] Torres, N.; Vargas, C.; Hernandez-Pando, R.; Orozco, H.; Hutson, S.M.; Tovar, A.R. Ontogeny and subcellular localization of rat liver mitochondrial branched chain amino-acid aminotransferase (2001), Eur. J. Biochem., 268, 6132-6139.
[Cooper 2002] Cooper, A.J.; Conway, M.; Hutson, S.M. A continuous 96-well plate spectrophotometric assay for branched-chain amino acid aminotransferases (2002), Anal. Biochem., 308, 100-105.
[Goto 2003] Goto, M.; Miyahara, I.; Hayashi, H.; Kagamiyama, H.; Hirotsu, K. Crystal structures of branched-chain amino acid aminotransferase complexed with glutamate and glutarate: True reaction intermediate and double substrate recognition of the enzyme (2003), Biochemistry, 42, 3725-3733.
[Venos 2004] Venos, E.S.; Knodel, M.H.; Radford, C.L.; Berger, B.J. Branched-chain amino acid aminotransferase and methionine formation in Mycobacterium tuberculosis (2004), BMC Microbiol., 4, 39.
[Castellano 2006] Castellano, S.; Macchi, F.; Scali, M.; Huang, J.Z.; Bozzi, Y. Cytosolic branched chain aminotransferase (BCATc) mRNA is up-regulated in restricted brain areas of BDNF transgenic mice (2006), Brain Res., 1108, 12-18.
[Garcia-Espinosa 2007] Garcia-Espinosa, M.A.; Wallin, R.; Hutson, S.M.; Sweatt, A.J. Widespread neuronal expression of branched-chain aminotransferase in the CNS: implications for leucine/glutamate metabolism and for signaling by amino acids (2007), J. Neurochem., 100, 1458-1468.
[Tremblay 2009] Tremblay, L.W.; Blanchard, J.S. The 1.9 A structure of the branched-chain amino-acid transaminase (IlvE) from Mycobacterium tuberculosis (2009), Acta Crystallogr. Sect. F, 65, 1071-1077.
[Castell 2010] Castell, A.; Mille, C.; Unge, T. Structural analysis of mycobacterial branched-chain aminotransferase: implications for inhibitor design (2010), Acta Crystallogr. Sect. D, 66, 549-557.
[Amorim Franco 2017] Amorim Franco, T.M.; Favrot, L.; Vergnolle, O.; Blanchard, J.S. Mechanism-based inhibition of the Mycobacterium tuberculosis branched-chain aminotransferase by D- and L-cycloserine (2017), ACS Chem. Biol., 12, 1235-1244 .
[Zheng 2019] Zheng, X.; Cui, Y.; Li, T.; Li, R.; Guo, L.; Li, D.; Wu, B. Biochemical and structural characterization of a highly active branched-chain amino acid aminotransferase from Pseudomonas sp. for efficient biosynthesis of chiral amino acids (2019), Appl. Microbiol. Biotechnol., 103, 8051-8062 .
[Bezsudnova 2017] Bezsudnova, E.Y.; Boyko, K.M.; Popov, V.O. Properties of bacterial and archaeal branched-chain amino acid aminotransferases (2017), Biochemistry (Moscow), 82, 1572-1591 .
[Amorim Franco 2016] Amorim Franco, T.M.; Hegde, S.; Blanchard, J.S. Chemical mechanism of the branched-chain aminotransferase IlvE from Mycobacterium tuberculosis (2016), Biochemistry, 55, 6295-6303 .